RHEA:29743: 2-phenylethylamine(in) = 2-phenylethylamine(out)

Left side:
- 2-phenylethylamine [2-phenylethanaminium] (inside): CHEBI:225237; formula C8H12N, charge 1; SMILES [NH3+]CCc1ccccc1
Right side:
- 2-phenylethylamine [2-phenylethanaminium] (outside): CHEBI:225237; formula C8H12N, charge 1; SMILES [NH3+]CCc1ccccc1
Reaction SMILES (left to right): [NH3+]CCC1=CC=CC=C1>>[NH3+]CCC1=CC=CC=C1
Status: approved, transport across a membrane, chemically balanced.
Cross-references: EcoCyc TRANS-RXN0-284; MetaCyc TRANS-RXN0-284
